Candidate Homo sapiens genes, from OCR of the figure and alias matching: MAPK3, MAPK1, MAP2K2, RPS6KA4, RPS6KA1, MAP2K1, YWHAQ, RPS6KA5, RPS6KB1, RPS6KB2, RPS6KA2, RPS6KA3, RPS6KA6

Caption: Oxidative stress conditions induce TRM9L hyperphosphorylation through the MEK-RSK signaling pathway. Hyperphosphorylation of TRM9L inhibits cell proliferation and suppresses tumor cell growth.
Paper: Phosphorylation of human TRM9L integrates multiple stress-signaling pathways for tumor growth suppression. Chen Gu, et al. Sci Adv. 2018 Jul;4(7):eaas9184. PMC6040840, F6
Pathway figure: Oxidative stress survival and tumor growth suppression
